MNXR105815: Y+LAT2 Utilized transport

Reaction: Na(+) (MNXM27) [side 1] + L-isoleucine (MNXM728337) [side 1] + L-phenylalanine (MNXM741664) [side 2] = Na(+) (MNXM27) [side 2] + L-isoleucine (MNXM728337) [side 2] + L-phenylalanine (MNXM741664) [side 1]
Mass and charge balanced. Transport between compartments.
Compounds:
- Na(+) (MNXM27; chebi:29101), Na, charge 1, SMILES [Na+]
- L-isoleucine (MNXM728337; chebi:58045), C6H13NO2, charge 0, SMILES CC[C@H](C)[C@H]([NH3+])C(=O)[O-]
- L-phenylalanine (MNXM741664; chebi:58095), C9H11NO2, charge 0, SMILES [NH3+][C@@H](CC1=CC=CC=C1)C(=O)[O-]

The same reaction in each source database:
- BiGG r1903 (Y+LAT2 Utilized transport): L-Isoleucine [cytosol] + Sodium [cytosol] + L-Phenylalanine [extracellular] = L-Phenylalanine [cytosol] + L-Isoleucine [extracellular] + Sodium [extracellular]
- VMH r1903: Sodium [extracellular] + L-isoleucine [extracellular] + L-phenylalanine [cytosol] => Sodium [cytosol] + L-isoleucine [cytosol] + L-phenylalanine [extracellular]
